PTHrP-(7-34) (human, rat, mouse)
Type: peptide

Targets:
1. PTH1 receptor [PTH1R] (antagonist; pIC50 7.2; human; PMID 11046116)
2. PTH2 receptor [PTH2R] (antagonist; pIC50 6.7; human; PMID 11046116)